# fetAB

Organism: Escherichia coli K-12 MG1655
Source: RegulonDB 14.5
Location: 515919-517362, forward strand
Promoter sequences: the transcription start is the capital letter

Genes in order:
1. fetA (b0490): putative iron ABC exporter ATP-binding subunit FetA
2. fetB (b0491): putative iron ABC exporter membrane subunit FetB

Transcription units:
- fetA, fetB, from promoter fetAp, start -16 from fetA, sequence ttactgaaagagagttcccccttattcctgcgaaggataaactgtttttagtaaaaatcaGaaaaagggaacagcgatgca. Weak evidence.
